Pathway figure: Covid‐19 and Liver Injury: Role of Inflammatory Endotheliopathy, Platelet Dysfunction, and Thrombosis
Paper: Covid‐19 and Liver Injury: Role of Inflammatory Endotheliopathy, Platelet Dysfunction, and Thrombosis. Matthew J. McConnell, et al. Hepatol Commun. 2022 Feb;6(2):255-269. PMC8652692, F1
Automatic matches of the figure's words to Homo sapiens gene names (unchecked): IL6R, IL6, ADAM17

Caption: IL‐6 signaling (classical vs. trans‐signaling) in COVID‐19. Excessive inflammatory cytokine signaling, particularly through IL‐6, is thought to be an important factor in the pathogenesis of COVID‐19. IL‐6 induces downstream signaling through JAK/STAT activation through two pathways. One is classical IL‐6 signaling through IL‐6 binding to the ligand‐binding alpha subunit of its receptor (gp80/IL‐6Rα) and subsequently recruiting the signaling beta subunit (gp130) to produce downstream signaling. This pathway is thought to be anti‐inflammatory and to promote liver regeneration. The other is trans‐signaling that occurs with IL‐6 binding to a soluble form of the receptor alpha subunit. ADAM17, which is typically increased in inflammatory conditions, cleaves the membrane‐bound IL‐6Rα, increasing sIL‐6R and creating opportunity for formation of the IL‐6/sIL‐6R complex, which then interacts with gp130 on target cells that may not express membrane‐bound IL‐6Ra. IL‐6 trans‐signaling is thought to be the major route of IL‐6 signaling to LSECs and has been implicated in endotheliopathy (proinflammatory and procoagulant state) in COVID‐19. The sIL‐6R levels are increased in COVID‐19, with a likely result of increased trans‐signaling. Abbreviation: gp80, interleukin‐6 receptor ligand‐binding domain.
